Relations of Homo sapiens Maltotetraose in Recon X, through Pathway Commons
The pairs below are inferred automatically from reactions and complexes. Any citations are for those, not for the pair itself.

Maltotetraose is produced from D-fructose [PMID 385176, 890964, 8528071]; D-glucopyranose [PMID 385176, 890964, 8528071]; alpha-maltotriose [PMID 385176, 890964, 8528071]; maltopentaose [PMID 385176, 890964, 8528071].
Maltotetraose is used to produce D-fructose [PMID 385176, 890964, 8528071]; D-glucopyranose [PMID 385176, 890964, 8528071]; alpha-maltotriose [PMID 385176, 890964, 8528071]; maltopentaose [PMID 385176, 890964, 8528071].
Maltotetraose reacts with D-fructose [PMID 385176, 890964, 8528071]; D-glucopyranose [PMID 385176, 890964, 8528071].